Reaction: S-adenosyl-L-homocysteine + an N1-methylguanine748 in 23S rRNA + H(+) = S-adenosyl-L-methionine + a guanine748 in 23S rRNA
Mass and charge balanced.
Compounds:
- S-adenosyl-L-homocysteine (MNXM1102167; chebi:57856), C14H20N6O5S, charge 0, SMILES NC1=NC=NC2=C1N=CN2[C@@H]1O[C@H](CSCC[C@H]([NH3+])C(=O)[O-])[C@@H](O)[C@H]1O
- an N1-methylguanine748 in 23S rRNA (MNXM14403; metacycM:23S-rRNA-N1-methylguanine748), C11H13N5O11P2*2, charge -2, SMILES [*]OP(=O)([O-])OC[C@H]1O[C@@H](N2C=NC3=C2N=C(N)N(C)C3=O)[C@H](O)[C@@H]1OP(=O)([O-])O[*]
- H(+) (MNXM1; mnx:PROTON), H, charge 1, SMILES [H+]
- S-adenosyl-L-methionine (MNXM1363767; chebi:59789), C15H23N6O5S, charge 1, SMILES C[S+](CC[C@H]([NH3+])C(=O)[O-])C[C@H]1O[C@@H](N2C=NC3=C2N=CN=C3N)[C@H](O)[C@@H]1O
- a guanine748 in 23S rRNA (MNXM14401; metacycM:23S-rRNA-guanine-748), C10H11N5O11P2*2, charge -2, SMILES [*]OP(=O)([O-])OC[C@H]1O[C@@H](N2C=NC3=C2N=C(N)NC3=O)[C@H](O)[C@@H]1OP(=O)([O-])O[*]

The same reaction in each source database:
- MetaCyc: S-adenosyl-L-methionine + a guanine748 in 23S rRNA => S-adenosyl-L-homocysteine + an N1-methylguanine748 in 23S rRNA + H+
- ModelSEED: S-Adenosyl-L-methionine + 23S-rRNA-guanine-748 = S-Adenosyl-homocysteine + H+ + 23S-rRNA-N1-methylguanine748

Names: Rlma(II); 23S rRNA (guanine748-N1)-methyltransferase; 23S rRNA m1G748 methyltransferase; RXN-11599.c; Rlma II; Rlma2; RlmaII; S-adenosyl-L-methionine:23S rRNA (guanine748-N1)-methyltransferase; TlrB; rRNA large subunit methyltransferase II; tylosin-resistance methyltransferase RlmA(II); 23S rRNA (guanine(748)-N(1))-methyltransferase
EC numbers: 2.1.1.188 (23S rRNA (guanine(748)-N(1))-methyltransferase)
Source identifiers: MetaCyc RXN-11599, ModelSEED rxn21981
MetaNetX MNXR117039
